ZNF346: innate immunity interactions
Curated in InnateDB. Organism: Homo sapiens.

RNF2 (RING1B) physically associates with IZNF346 (physical association). coimmunoprecipitation, epithelial cell, prostate gland, PMID 24457600